MNXR198550: hydroxybutanoate:proton symport

Reaction: PMF (MNXM01) [side 1] + (2S)-hydroxybutanoate (MNXM1363881) [side 1] = PMF (MNXM01) [side 2] + (2S)-hydroxybutanoate (MNXM1363881) [side 2]
Mass and charge balanced. Transport between compartments.
Compounds:
- PMF (MNXM01; mnx:PMF), H, charge 1, SMILES [H+]
- (2S)-hydroxybutanoate (MNXM1363881; chebi:73709), C4H7O3, charge -1, SMILES CC[C@H](O)C(=O)[O-]

The same reaction in each source database:
- MetaCyc TRANS-RXN0-622 (hydroxybutanoate:proton symport): (S)-2-hydroxybutanoate [outside] + H+ [outside] <=> (S)-2-hydroxybutanoate [inside] + H+ [inside]
- ModelSEED rxn12585 (2-hydroxybutyrate cotransport with proton; 2-Hydroxybutanoic acid transport via proton symport; 2HBt2; hydroxybutanoate:proton symport): H+ [outside] + 2-Hydroxybutyrate [outside] = H+ [inside] + 2-Hydroxybutyrate [inside]
- VMH 2HBt2: h [extracellular] + 2-Hydroxybutyrate [extracellular] => h [cytosol] + 2-Hydroxybutyrate [cytosol]
